MNXR146988: S-adenosyl-L-methionine:tRNA guanine N7-methyltransferase

Reaction: S-adenosyl-L-homocysteine (MNXM1102167) + tRNA containing N7-methylguanine (MNXM1104811) + H(+) (MNXM1) = S-adenosyl-L-methionine (MNXM1363767) + tRNA guanine (MNXM735035)
Mass and charge balanced.
Compounds:
- S-adenosyl-L-homocysteine (MNXM1102167; chebi:57856), C14H20N6O5S, charge 0, SMILES NC1=NC=NC2=C1N=CN2[C@@H]1O[C@H](CSCC[C@H]([NH3+])C(=O)[O-])[C@@H](O)[C@H]1O
- tRNA containing N7-methylguanine (MNXM1104811; keggC:C04160), C21H32N5O20P3*2, charge 0, SMILES [*][C@@H]1O[C@H](COP(=O)(O)O[C@H]2[C@@H](O)[C@H](N3C=[N+](C)C4=C3N=C(N)NC4=O)O[C@@H]2COP(=O)([O-])O[C@H]2[C@@H](O)[C@H]([*])O[C@@H]2COP(=O)(O)O)[C@@H](O)[C@H]1O
- H(+) (MNXM1; mnx:PROTON), H, charge 1, SMILES [H+]
- S-adenosyl-L-methionine (MNXM1363767; chebi:59789), C15H23N6O5S, charge 1, SMILES C[S+](CC[C@H]([NH3+])C(=O)[O-])C[C@H]1O[C@@H](N2C=NC3=C2N=CN=C3N)[C@H](O)[C@@H]1O
- tRNA guanine (MNXM735035; keggC:C01977), C20H30N5O20P3*2, charge 0, SMILES [*][C@@H]1O[C@H](COP(=O)(O)O[C@H]2[C@@H](O)[C@H](N3C=NC4=C3N=C(N)NC4=O)O[C@@H]2COP(=O)(O)O[C@H]2[C@@H](O)[C@H]([*])O[C@@H]2COP(=O)(O)O)[C@@H](O)[C@H]1O
EC numbers: 2.1.1.33 (tRNA (guanine(46)-N(7))-methyltransferase)

The same reaction in each source database:
- KEGG R00600 (S-adenosyl-L-methionine:tRNA guanine N7-methyltransferase; S-adenosyl-L-methionine:tRNA (guanine-N7-)-methyltransferase): S-Adenosyl-L-methionine + tRNA guanine <=> S-Adenosyl-L-homocysteine + C04160
